Reaction: diphosphate + Purine-Ribonucleosides = Purine-Mononucleotides + phosphate
Not balanced or not checked.
Compounds:
- diphosphate (MNXM11; chebi:33019), HO7P2, charge -3, SMILES [H]OP(=O)([O-])OP(=O)([O-])[O-]
- Purine-Ribonucleosides (MNXM730852; seedM:cpd27998), C5H9O4*, charge 0, SMILES [*][C@@H]1O[C@H](CO)[C@@H](O)[C@H]1O
- Purine-Mononucleotides (MNXM680939; seedM:cpd27997), C5H8O7P*, charge -2, SMILES [*][C@@H]1O[C@H](COP(=O)([O-])[O-])[C@@H](O)[C@H]1O
- phosphate (MNXM9; chebi:43474), HO4P, charge -2, SMILES [H]OP(=O)([O-])[O-]

The same reaction in each source database:
- ModelSEED: PPi + Purine-Ribonucleosides = Phosphate + H+ + Purine-Mononucleotides

Names: diphosphate-purine nucleoside kinase; 2.7.1.143-RXN.c; diphosphate:purine nucleoside phosphotransferase; pyrophosphate-purine nucleoside kinase
EC numbers: 2.7.1.143 (diphosphate-purine nucleoside kinase)
Source identifiers: ModelSEED rxn17664
MetaNetX MNXR174179
